Epigenetic switching mechanisms

Organism: Plasmodium falciparum 3D7
Source: Malaria Parasite Metabolic Pathways (MPMP)

Category: Genetic Information Processing > Replication

Roles in the map and the genes that fill them:
- BDP1: PF3D7_1033700 (bromodomain protein 2)
- Clag 3.2: PF3D7_0302200 (cytoadherence linked asexual protein 3.2)
- Clag3.1: PF3D7_0302500 (cytoadherence linked asexual protein 3.1)
- eba165: PF3D7_0424300 (erythrocyte binding antigen-165, pseudogene)
- H2A: PF3D7_0617800 (histone H2A)
- H2A.Z: PF3D7_0320900
- H2B: PF3D7_1105100 (histone H2B)
- H2B.Z: PF3D7_0714000 (histone H2B variant)
- H3: PF3D7_0610400 (histone H3)
- H4: PF3D7_1105000 (histone H4)
- HP1: PF3D7_1220900 (heterochromatin protein 1)
- pfap2-g: PF3D7_1222600 (AP2 domain transcription factor AP-G)
- PfAP2-I: PF3D7_1007700 (AP2 domain transcription transcription factor AP2-I)
- PfHda2 (EC 3.5.1.98): PF3D7_1008000 (histone deacetylase 2)
- PfMYST (EC 2.3.1.48): PF3D7_1118600 (histone acetyltransferase)
- PfORC1: PF3D7_1203000 (origin recognition complex subunit 1)
- pfrh4: PF3D7_0424200 (reticulocyte binding protein homologue 4)
- PfSET10 (EC 2.1.1.43): PF3D7_1221000 (histone-lysine N-methyltransferase, H3 lysine-4 specific)
- PfSETvs (EC 2.1.1.43): PF3D7_0403900 (SET domain protein, putative); PF3D7_0508100 (SET domain protein, putative); PF3D7_0827800 (SET domain protein, putative); PF3D7_0910000 (histone-lysine n-methyltransferase set4); PF3D7_1115200 (histone-lysine n-methyltransferase set7); PF3D7_1214200 (histone-lysine n-methyltransferase SET5); PF3D7_1322100 (set domain-containing protein 2)
- PfSEvs (EC 2.1.1.43): PF3D7_0629700 (SET domain protein, putative)
- PfSIP2: PF3D7_0604100 (SPE2-interacting protein transcription factor with AP2 domain(s))
- pfsir2a (EC 3.5.1.98): PF3D7_1328800 (transcriptional regulatory protein sir2a)
- Pol II (EC 2.7.7.6): PF3D7_0110400 (DNA-directed RNA polymerase II subunit RPB9, putative); PF3D7_0205500 (DNA-directed RNA polymerase II 16 kDa subunit, putative); PF3D7_0215700 (DNA-directed RNA polymerase II subunit RPB2); PF3D7_0318200 (DNA-directed RNA polymerase II subunit RPB1); PF3D7_0923000 (DNA-directed RNA polymerase II subunit RPB3); PF3D7_1027400 (DNA-directed RNA polymerase II subunit RPB7, putative); PF3D7_1304900 (DNA-directed RNA polymerase II subunit RPB11, putative); PF3D7_1353500 (RNA polymerase II transcription factor B subunit 4, putative); PF3D7_1404000 (DNA-directed RNA polymerase II subunit RPB4, putative); PF3D7_1441900 (RNA polymerase II transcription factor B subunit 5, putative)
- PolII (EC 2.7.7.6): PF3D7_1244200 (RNA polymerase II transcription factor B subunit 2, putative)
